Patulin biosynthesis in Aspergillus clavatus (strain ATCC 1007 / CBS 513.65 / DSM 816 / NCTC 3887 / NRRL 1 / QM 1276 / 107)

Class: Mycotoxin biosynthesis

Member: Acetate transporter protein patA, gene patA, UniProt A1CFK8
  Location: Endoplasmic reticulum membrane; Multi-pass membrane protein
  Function: Acetate transporter protein; part of the gene cluster that mediates the biosynthesis of patulin, an acetate-derived tetraketide mycotoxin produced by several fungal species that shows antimicrobial properties against several bacteria (PubMed:19383676). May be involved in the uptake of acetate, a substrate for the synthesis of 6-methylsalicylic acid by the polyketide synthase patK (PubMed:19383676).
  Evidence for the pathway: curator inference (PMID:19383676)
Member: Carboxylesterase patB, gene patB, UniProt A1CFK9, EC 3.1.1.1
  a carboxylic ester + H2O = an alcohol + a carboxylate + H(+) [RHEA:21164]
  Location: Cytoplasm, cytosol
  Evidence for the pathway: curator inference (PMID:19383676)
Member: Alcohol dehydrogenase patD, gene patD, UniProt A1CFL1, EC 1.1.1.-
  neopatulin + NADPH + H(+) => (E)-ascladiol + NADP(+) [RHEA:62224]
  Cofactors: Zn(2+)
  Location: Cytoplasm, cytosol
  Function: Alcohol dehydrogenase; part of the gene cluster that mediates the biosynthesis of patulin, an acetate-derived tetraketide mycotoxin produced by several fungal species that shows antimicrobial properties against several bacteria (By similarity). PatD catalyzes the conversion of neopatulin into E-ascladiol (By similarity). The pathway begins with the synthesis of 6-methylsalicylic acid by the polyketide synthase (PKS) patK via condensation of acetate and malonate units. The 6-methylsalicylic acid decarboxylase patG then catalyzes the decarboxylation of 6-methylsalicylic acid to yield m-cresol (also known as 3-methylphenol). These first reactions occur in the cytosol. The intermediate m-cresol is then transported into the endoplasmic reticulum where the cytochrome P450 monooxygenase patH converts it to m-hydroxybenzyl alcohol, which is further converted to gentisyl alcohol by the cytochrome P450 monooxygenase patI. The oxidoreductases patJ and patO further convert gentisyl alcohol to isoepoxydon in the vacuole. PatN catalyzes then the transformation of isoepoxydon into phyllostine. The cluster protein patF is responsible for the conversion from phyllostine to neopatulin whereas the alcohol dehydrogenase patD converts neopatulin to E-ascladiol. The steps between isoepoxydon and E-ascladiol occur in the cytosol, and E-ascladiol is probably secreted to the extracellular space by one of the cluster-specific transporters patC or patM. Finally, the secreted patulin synthase patE catalyzes the conversion of E-ascladiol to patulin (Probable) (PubMed:19383676).
  Evidence for the pathway: curator inference (PMID:19383676)
Member: Patulin synthase, gene patE, UniProt A1CFL2, EC 1.1.-.-
  (E)-ascladiol + A => patulin + AH2 [RHEA:62228]
  Cofactors: FAD
  Location: Cytoplasm, cell cortex. Vacuole. Secreted. Secreted, cell wall
  Evidence for the pathway: curator inference (PMID:19383676)
Member: Patulin synthesis protein F, gene patF, UniProt A1CFL3, EC 1.-.-.-
  phyllostine => neopatulin [RHEA:62220]
  Location: Cytoplasm, cytosol
  Evidence for the pathway: curator inference (PMID:19383676)
Member: 6-methylsalicylic acid decarboxylase, gene patG, UniProt A1CFL4, EC 4.1.1.52
  6-methylsalicylate + H(+) => 3-methylphenol + CO2 [RHEA:23112] PMID:24334092
  Location: Cytoplasm, cytosol
  Function: 6-methylsalicylic acid decarboxylase; part of the gene cluster that mediates the biosynthesis of patulin, an acetate-derived tetraketide mycotoxin produced by several fungal species that shows antimicrobial properties against several bacteria (PubMed:24334092). PatG catalyzes the decarboxylation of 6-methylsalicylic acid to yield m-cresol (PubMed:24334092). The pathway begins with the synthesis of 6-methylsalicylic acid by the polyketide synthase (PKS) patK via condensation of acetate and malonate units. The 6-methylsalicylic acid decarboxylase patG then catalyzes the decarboxylation of 6-methylsalicylic acid to yield m-cresol (also known as 3-methylphenol). These first reactions occur in the cytosol. The intermediate m-cresol is then transported into the endoplasmic reticulum where the cytochrome P450 monooxygenase patH converts it to m-hydroxybenzyl alcohol, which is further converted to gentisyl alcohol by the cytochrome P450 monooxygenase patI. The oxidoreductases patJ and patO further convert gentisyl alcohol to isoepoxydon in the vacuole. PatN catalyzes then the transformation of isoepoxydon into phyllostine. The cluster protein patF is responsible for the conversion from phyllostine to neopatulin whereas the alcohol dehydrogenase patD converts neopatulin to E-ascladiol. The steps between isoepoxydon and E-ascladiol occur in the cytosol, and E-ascladiol is probably secreted to the extracellular space by one of the cluster-specific transporters patC or patM. Finally, the secreted patulin synthase patE catalyzes the conversion of E-ascladiol to patulin (Probable) (PubMed:19383676).
  Evidence for the pathway: experimental (PMID:24334092)
Member: Cytochrome P450 monooxygenase patH, gene patH, UniProt A1CFL5, EC 1.-.-.-
  3-methylphenol + reduced [NADPH--hemoprotein reductase] + O2 => 3-hydroxybenzyl alcohol + oxidized [NADPH--hemoprotein reductase] + H2O + H(+) [RHEA:62208] PMID:19383676
  Cofactors: heme
  Location: Endoplasmic reticulum membrane; Single-pass membrane protein
  Evidence for the pathway: experimental (PMID:19383676)
Member: Cytochrome P450 monooxygenase patI, gene patI, UniProt A1CFL6, EC 1.-.-.-
  3-hydroxybenzyl alcohol + reduced [NADPH--hemoprotein reductase] + O2 => gentisyl alcohol + oxidized [NADPH--hemoprotein reductase] + H2O + H(+) [RHEA:62212] PMID:19383676
  Cofactors: heme
  Location: Endoplasmic reticulum membrane; Single-pass membrane protein
  Evidence for the pathway: experimental (PMID:19383676)
Member: Probable oxidoreductase patJ, gene patJ, UniProt A1CFL7, EC 1.-.-.-
  Location: Vacuole lumen. Cytoplasmic vesicle lumen
  Function: Probable oxidoreductase; part of the gene cluster that mediates the biosynthesis of patulin, an acetate-derived tetraketide mycotoxin produced by several fungal species that shows antimicrobial properties against several bacteria (By similarity). PatJ acts with patO in the vacuole to convert gentisyl alcohol to isoepoxydon (By similarity). The pathway begins with the synthesis of 6-methylsalicylic acid by the polyketide synthase (PKS) patK via condensation of acetate and malonate units. The 6-methylsalicylic acid decarboxylase patG then catalyzes the decarboxylation of 6-methylsalicylic acid to yield m-cresol (also known as 3-methylphenol). These first reactions occur in the cytosol. The intermediate m-cresol is then transported into the endoplasmic reticulum where the cytochrome P450 monooxygenase patH converts it to m-hydroxybenzyl alcohol, which is further converted to gentisyl alcohol by the cytochrome P450 monooxygenase patI. The oxidoreductases patJ and patO further convert gentisyl alcohol to isoepoxydon in the vacuole. PatN catalyzes then the transformation of isoepoxydon into phyllostine. The cluster protein patF is responsible for the conversion from phyllostine to neopatulin whereas the alcohol dehydrogenase patD converts neopatulin to E-ascladiol. The steps between isoepoxydon and E-ascladiol occur in the cytosol, and E-ascladiol is probably secreted to the extracellular space by one of the cluster-specific transporters patC or patM. Finally, the secreted patulin synthase patE catalyzes the conversion of E-ascladiol to patulin (Probable) (PubMed:19383676).
  Evidence for the pathway: curator inference (PMID:19383676)
Member: 6-methylcalicylic acide synthase, gene patK, UniProt A1CFL8, EC 2.3.1.165
  3 malonyl-CoA + acetyl-CoA + NADPH + 3 H(+) => 6-methylsalicylate + 3 CO2 + NADP(+) + 4 CoA + H2O [RHEA:12240] PMID:19383676
  Location: Cytoplasm, cytosol
  Function: 6-methylsalicylic acid synthase; part of the gene cluster that mediates the biosynthesis of patulin, an acetate-derived tetraketide mycotoxin produced by several fungal species that shows antimicrobial properties against several bacteria (By similarity). PatK catalyzes the first step of the pathway which is the synthesis of 6-methylsalicylic acid via condensation of 1 acetate and 3 malonate units (By similarity). The pathway begins with the synthesis of 6-methylsalicylic acid by the polyketide synthase (PKS) patK via condensation of acetate and malonate units. The 6-methylsalicylic acid decarboxylase patG then catalyzes the decarboxylation of 6-methylsalicylic acid to yield m-cresol (also known as 3-methylphenol). These first reactions occur in the cytosol. The intermediate m-cresol is then transported into the endoplasmic reticulum where the cytochrome P450 monooxygenase patH converts it to m-hydroxybenzyl alcohol, which is further converted to gentisyl alcohol by the cytochrome P450 monooxygenase patI. The oxidoreductases patJ and patO further convert gentisyl alcohol to isoepoxydon in the vacuole. PatN catalyzes then the transformation of isoepoxydon into phyllostine. The cluster protein patF is responsible for the conversion from phyllostine to neopatulin whereas the alcohol dehydrogenase patD converts neopatulin to E-ascladiol. The steps between isoepoxydon and E-ascladiol occur in the cytosol, and E-ascladiol is probably secreted to the extracellular space by one of the cluster-specific transporters patC or patM. Finally, the secreted patulin synthase patE catalyzes the conversion of E-ascladiol to patulin (Probable) (PubMed:19383676).
  Evidence for the pathway: curator inference (PMID:19383676)
Member: Isoepoxydon dehydrogenase patN, gene patN, UniProt A1CFM1, EC 1.1.1.-
  isoepoxydon + NADP(+) => phyllostine + NADPH + H(+) [RHEA:62216]
  Location: Cytoplasm, cytosol
  Function: Isoepoxydon dehydrogenase; part of the gene cluster that mediates the biosynthesis of patulin, an acetate-derived tetraketide mycotoxin produced by several fungal species that shows antimicrobial properties against several bacteria (By similarity). PatN catalyzes the conversion of isoepoxydon into phyllostine (By similarity). The pathway begins with the synthesis of 6-methylsalicylic acid by the polyketide synthase (PKS) patK via condensation of acetate and malonate units. The 6-methylsalicylic acid decarboxylase patG then catalyzes the decarboxylation of 6-methylsalicylic acid to yield m-cresol (also known as 3-methylphenol). These first reactions occur in the cytosol. The intermediate m-cresol is then transported into the endoplasmic reticulum where the cytochrome P450 monooxygenase patH converts it to m-hydroxybenzyl alcohol, which is further converted to gentisyl alcohol by the cytochrome P450 monooxygenase patI. The oxidoreductases patJ and patO further convert gentisyl alcohol to isoepoxydon in the vacuole. PatN catalyzes then the transformation of isoepoxydon into phyllostine. The cluster protein patF is responsible for the conversion from phyllostine to neopatulin whereas the alcohol dehydrogenase patD converts neopatulin to E-ascladiol. The steps between isoepoxydon and E-ascladiol occur in the cytosol, and E-ascladiol is probably secreted to the extracellular space by one of the cluster-specific transporters patC or patM. Finally, the secreted patulin synthase patE catalyzes the conversion of E-ascladiol to patulin (Probable) (PubMed:19383676).
  Evidence for the pathway: curator inference (PMID:19383676)
Member: FAD-linked oxidoreductase patO, gene patO, UniProt A1CFM2, EC 1.-.-.-
  Cofactors: FAD
  Location: Vacuole lumen
  Function: FAD-linked oxidoreductase; part of the gene cluster that mediates the biosynthesis of patulin, an acetate-derived tetraketide mycotoxin produced by several fungal species that shows antimicrobial properties against several bacteria (By similarity). PatO acts with patJ in the vacuole to convert gentisyl alcohol to isoepoxydon (By similarity). The pathway begins with the synthesis of 6-methylsalicylic acid by the polyketide synthase (PKS) patK via condensation of acetate and malonate units. The 6-methylsalicylic acid decarboxylase patG then catalyzes the decarboxylation of 6-methylsalicylic acid to yield m-cresol (also known as 3-methylphenol). These first reactions occur in the cytosol. The intermediate m-cresol is then transported into the endoplasmic reticulum where the cytochrome P450 monooxygenase patH converts it to m-hydroxybenzyl alcohol, which is further converted to gentisyl alcohol by the cytochrome P450 monooxygenase patI. The oxidoreductases patJ and patO further convert gentisyl alcohol to isoepoxydon in the vacuole. PatN catalyzes then the transformation of isoepoxydon into phyllostine. The cluster protein patF is responsible for the conversion from phyllostine to neopatulin whereas the alcohol dehydrogenase patD converts neopatulin to E-ascladiol. The steps between isoepoxydon and E-ascladiol occur in the cytosol, and E-ascladiol is probably secreted to the extracellular space by one of the cluster-specific transporters patC or patM. Finally, the secreted patulin synthase patE catalyzes the conversion of E-ascladiol to patulin (Probable) (PubMed:19383676).
  Evidence for the pathway: curator inference (PMID:19383676)
